RHOXF1-AS1 (Homo sapiens): relations recorded in Comparative Toxicogenomics Database

RHOXF1-AS1 is affected by benzo[a]pyrene [PMID 30157460].